Organism: Homo sapiens
Modification: trimethylation

Substrates and sites (the sources may list a subunit or partner of the modifying enzyme):
1. H3C3: Lys37 [SIGNOR; PMID 21239497]

Enzyme: ASH1L
Protein name: Histone-lysine N-methyltransferase ASH1L